DNMT1-EHMT2 complex
Homo sapiens, CORUM

Direct cooperation between DNMT1 and G9a provides a mechanism of coordinated DNA and H3K9 methylation during cell division. The complex of DNMT1 and G9a led to enhanced DNA and histone methylation of in vitro assembled chromatin substrates (PMID: 17085482).

Synonyms: DNMT1-G9a complex
Functions: mitotic S phase; DNA (cytosine-5-)-methyltransferase activity; nucleus; DNA replication; DNA-methyltransferase activity; histone H3K9 methyltransferase activity; chromosome organization
Disease: Zebularine is a DNMT1-specific mechanistic inhibitor (PMID: 17085482). The two DNMT inhibitors azacitidine (5-Aza) and decitabine are hypomethylating agents (HMAs) currently approved for clinical use (PMID: 29301553). They are the most commonly used nucleoside agents in cancer. After cellular uptake, the first limiting step is the ATP-dependent phosphorylation of nucleosides to form monophosphorylated nucleotides. These monophosphorylated nucleotides are incorporated into DNA in the place of cytosine. Then, DNMTs recognize the azacytosine-guanine dinucleotide and catalyze the methylation reaction by forming a covalent bond with the cytosine ring. The covalent complex at C6 cannot be resolved through b-elimination, because of the presence of a nitrogen atom at position 5. Covalently trapped DNMTs are degraded, resulting in the depletion of cellular DNMTs (PMID: 34452630).
Cell line: HeLa cells, HEK293 cells
Purification: coimmunoprecipitation; pull down
Reference: PMID 17085482

Subunits (2):
- DNMT1 (DNA methyltransferase 1): DNA (cytosine-5)-methyltransferase 1
- EHMT2 (euchromatic histone lysine methyltransferase 2): Histone-lysine N-methyltransferase EHMT2
